Caption: Processing of APP by α- and β-secretases.The APP holoprotein is sequentially cleaved in either the amyloidogenic or nonamyloidogenic pathways. The former is mediated by the β-secretase and results in the generation of extracellular sAPPβ and CTFβ. The latter is then cleaved by the γ-secretase complex to yield AICD and Aβ species. In the non-amyloidogenic pathway, the α-secretase cleaves APP, resulting in the formation of extracellular sAPPα and CTFα. Subsequent γ-secretase cleavage of CTFα releases AICD and p3. Aβ: Amyloid beta; AICD: amyloid precursor protein intracellular domain; APP: amyloid precursor protein; CTFα: C-terminal fragment α; sAPPα: soluble amyloid precursor protein α.
Paper: TDP-43 and amyloid precursor protein processing: implications for Alzheimer’s disease. David A. Hicks. Neural Regen Res. 2021 Jul;16(7):1402-1403. PMC8284272, F1
Pathway figure: TDP-43 and amyloid precursor protein processing: implications for Alzheimer’s disease
